Organism: Escherichia coli O81 (strain ED1a)

Sub-pathway: dTMP from thymine
Step 1 of 2: Thymidine phosphorylase, gene deoA (ECED1_5253), UniProt B7MTC8, EC 2.4.2.4
  thymidine + phosphate = 2-deoxy-alpha-D-ribose 1-phosphate + thymine [RHEA:16037]
  Evidence for the pathway: by sequence model

Pathway: dTMP biosynthesis via salvage pathway (pyrimidine metabolism) in Escherichia coli O81 (strain ED1a).
